Organism: Homo sapiens
Assembly: Homopentamer

Components:
1. THBS4 (Thrombospondin-4, UniProt P35443), 5 copies

Evidence: biological system reconstruction evidence based on inference from background scientific knowledge used in manual assertion (ECO:0005547)
References: PMID 15094115

Complex: Thrombospondin 4 complex
Complex Portal accession: CPX-1790

Secreted glycoprotein that functions during the tissue remodeling that is associated with development, wound healing, synaptogenesis, angiogenesis, and cancer. Through its interactions with proteins and proteoglycans, such as glycosaminoglycans, low density lipoprotein receptor-related protein-1, various integrins, calreticulin, and fibrinogen, TSP-4 functions at the interface of the cell membrane and the extracellular matrix to regulate matrix structure and cellular behaviour.

Gene Ontology: endothelial cell-cell adhesion (GO:0071603); integrin binding (GO:0005178); calcium ion binding (GO:0005509); thrombospondin complex (GO:1990341); collagen binding (GO:0005518)